EC 5.4.99.33: cucurbitadienol synthase (BRENDA)
Reaction: (3S)-2,3-epoxy-2,3-dihydrosqualene = cucurbitadienol
Class: Isomerases > Intramolecular transferases > Transferring other groups
Synonyms: CPQ

Shibuya, M.; Adachi, S.; Ebizuka, Y. Cucurbitadienol synthase, the first committed enzyme for cucurbitacin biosynthesis, is a distinct enzyme from cycloartenol synthase for phytosterol biosynthesis (2004), Tetrahedron, 60, 6995-7003.
Organisms: Cucurbita pepo
Protein: CPQ (Q6BE24)
Substrates and products: (S)-squalene-2,3-epoxide -> cucurbitadienol
Function: metabolism (cucurbitadienol synthase, the first committed enzyme for cucurbitacin biosynthesis, is a distinct enzyme from cycloartenol synthase for phytosterol biosynthesis)
Source tissue: seedling
Variants: I489V (the mutation does not result in the change of product-specificity); L488P (the mutation does not result in the change of product-specificity); LI488/489PV (the mutation does not result in the change of product-specificity)
Cloning: expressed in lanosterol synthase deficient (erg7) Saccharomyces cerevisiae strain GIL77
Names used: CPQ

Dai, L.; Liu, C.; Zhu, Y.; Zhang, J.; Men, Y.; Zeng, Y.; Sun, Y. Functional characterization of cucurbitadienol synthase and triterpene glycosyltransferase involved in biosynthesis of mogrosides from Siraitia grosvenorii (2015), Plant Cell Physiol., 56, 1172-1182 .
Organisms: Siraitia grosvenorii
Protein: CBQ (K7NBZ9) (cultivated in Guangxi Province of China)
Natural substrates and products: (3S)-2,3-epoxy-2,3-dihydrosqualene -> cucurbitadienol; GC-MS metabolite identification and analysis, extracts from Saccharomyces cerevisiae transformants expressing enzyme SgCbQ produce only one new peak, that is identified as cucurbitadienol
Function: evolution (SgCbQ clusters with the other three functionally characterized cucurbitadienol synthases and forms a new subfamily that lies between the branches of cycloartenol synthase and lanosterol synthase, non-rooted phylogenetic tree analysis, overview); metabolism (cucurbitadienol synthase and triterpene glycosyltransferase are involved in biosynthesis of mogrosides in Siraitia grosvenorii. Mogrosides, the major bioactive components isolated from the fruits of Siraitia grosvenorii, are a family of cucurbitane-type tetracyclic triterpenoid saponins that are used worldwide as high-potency sweeteners and possess a variety of notable pharmacological activities. Mogrosides are synthesized from 2,3-oxidosqualene via a series of reactions catalyzed by cucurbitadienol synthase (CbQ), Cyt P450s (P450s), and UDP glycosyltransferases (UGTs) in vivo, proposed biosynthetic pathway of mogrosides, overview)
Source tissue: fruit (expression profiles of SgCbQ gene during the three important stages of fruit development)
Cloning: gene CBS, DNA and amino acid sequence determination and analysis, digital gene expression (DGE) profile analysis, sequence comparisons and phylogenetic analysis of codon-optimized gene, SgCbQ is functionally expressed in the lanosterol synthase-deficient Saccharomyces cerevisiae strain GIL77 leading to accumulation of cucurbitadienol as the sole product
Names used: CBS; SgCbQ

Zhang, J.; Dai, L.; Yang, J.; Liu, C.; Men, Y.; Zeng, Y.; Cai, Y.; Zhu, Y.; Sun, Y. Oxidation of cucurbitadienol catalyzed by CYP87D18 in the biosynthesis of mogrosides from Siraitia grosvenorii (2016), Plant Cell Physiol., 57, 1000-1007 .
Organisms: Siraitia grosvenorii
Protein: CBQ (K7NBZ9) (cultivated in Guangxi Province of China)
Natural substrates and products: (3S)-2,3-epoxy-2,3-dihydrosqualene -> cucurbitadienol
Substrates and products: 11-oxo-24,25-epoxy cucurbitadienol might be a derivative of 24,25-epoxy cucurbitadienol, which is assumed to be formed through cyclization of 2,3-(S)-22,23-(S)-dioxidosqualene in yeast cells by recombinant SgCbQ, and then sequentially oxidized by recombinant CYP87D18 (EC 1.14.14.71) at the C-11 position in BY4741-Z5 as the oxidation process of cucurbitadienol. Metabolite identification by TLC, metabolite structures are confirmed by liquid chromatography-solid-phase extraction-nuclear magnetic resonance-mass spectrometry coupling (LC-SPE-NMR-MS)
Function: metabolism (cucurbitadienol synthase and a multifunctional P450, CYP87D18, are involved in biosynthesis of mogrosides in Siraitia grosvenorii. Cucurbitadienol synthase synthesizes cucurbitadienol, that is oxidized by CYP87D18 (EC 1.14.14.71) at C-11 to produce 11-oxo cucurbitadienol and 11-hydroxy cucurbitadienol. Proposed biosynthetic pathway of mogrosides, overview); physiological function (cyclization of 2,3-oxidosqualene to cucurbitadienol catalyzed by cucurbitadienol synthase SgCbQ in the biosynthesis of mogrosides, the major bioactive components isolated from the fruits of Siraitia grosvenorii. Mogrosides are a family of cucurbitane-type tetracyclic triterpenoid saponins that are used worldwide as high-potency sweeteners and possess a variety of notable pharmacological activities)
Source tissue: fruit
Variants: combination of SgCbQ with UGT74AC1 and CYP87D18 may potentially allow improvement in mogroside production by genetic transformation of Siraitia grosvenorii
pH optimum: 7.5 (coupled assay at)
Temperature optimum: 30 °C (coupled assay at)
Cloning: gene CBS, subcloning in Escherichia coli strain DH5alpha, 11-oxo-24,25-epoxy cucurbitadienol as well as 11-oxocucurbitadienol and 11-hydroxycucurbitadienol are produced when enzyme CYP87D18 is co-expressed with Cyt P450 reductase and SgCbQ in Saccharomyces cerevisiae strain BY4741-Z35 microsomes, metabolite structures are confirmed by liquid chromatography-solid-phase extraction-nuclear magnetic resonance-mass spectrometry coupling (LC-SPE-NMR-MS). 11-Oxo-24,25-epoxycucurbitadienol might be a derivative of 24,25-epoxycucurbitadienol, which is assumed to be formed through cyclization of 2,3-(S)-22,23-(S)-dioxidosqualene in yeast cells by recombinant SgCbQ, and then sequentially oxidized by recombinant CYP87D18 at the C-11 position in BY4741-Z5 as the oxidation process of cucurbitadienol
Names used: SgCbQ

Davidovich-Rikanati, R.; Shalev, L.; Baranes, N.; Meir, A.; Itkin, M.; Cohen, S.; Zimbler, K.; Portnoy, V.; Ebizuka, Y.; Shibuya, M.; Burger, Y.; Katzir, N.; Schaffer, A.A.; Lewinsohn, E.; Tadmor, Y. Recombinant yeast as a functional tool for understanding bitterness and cucurbitacin biosynthesis in watermelon (Citrullus spp.) (2015), Yeast, 32, 103-114 .
Organisms: Citrullus colocynthis, Cucurbita pepo, no activity in Citrullus lanatus var. lanatus
Protein: A0A0D3QXV2 [Citrullus colocynthis]; CPQ (Q6BE24) [Cucurbita pepo]
Natural substrates and products: (3S)-2,3-epoxy-2,3-dihydrosqualene -> cucurbitadienol [Cucurbita pepo, Citrullus colocynthis]
Source tissue: fruit [Cucurbita pepo, Citrullus colocynthis]; leaf [Citrullus colocynthis]; root [Citrullus colocynthis]
Cloning: gene CcCDS2, DNA and amino acid sequence determination and analysis, sequence comparisons and phylogenetic tree, functional recombinant expression in Saccharomyces cerevisiae [Citrullus colocynthis]; gene CpCDS2, DNA and amino acid sequence determination and analysis, sequence comparisons and phylogenetic tree, functional recombinant expression in Saccharomyces cerevisiae [Cucurbita pepo]
Names used: CcCDS2 [Citrullus colocynthis]; CpCPQ [Cucurbita pepo]